MNXR183189: reaction in the MetaNetX namespace

Reaction: typhasterol (MNXM479117) + 2 Oxidized flavoprotein (MNXM729105) + 3 H2O (WATER) = 2 Reduced flavoprotein (MNXM728241) + 6-deoxotyphasterol (MNXM732428) + 2 O2 (MNXM735438)
Not balanced or not checked.
Compounds:
- typhasterol (MNXM479117; chebi:27173), C28H48O4, charge 0, SMILES CC(C)[C@H](C)[C@@H](O)[C@H](O)[C@@H](C)[C@H]1CC[C@H]2[C@@H]3CC(=O)[C@H]4C[C@H](O)CC[C@]4(C)[C@H]3CC[C@]12C
- Oxidized flavoprotein (MNXM729105; seedM:cpd12264)
- H2O (WATER; mnx:WATER), H2O, charge 0, SMILES [H]O[H]
- Reduced flavoprotein (MNXM728241; seedM:cpd12238)
- 6-deoxotyphasterol (MNXM732428; chebi:20717), C28H50O3, charge 0, SMILES CC(C)[C@H](C)[C@@H](O)[C@H](O)[C@@H](C)[C@H]1CC[C@H]2[C@@H]3CC[C@H]4C[C@H](O)CC[C@]4(C)[C@H]3CC[C@]12C
- O2 (MNXM735438; chebi:15379), O2, charge 0, SMILES O=O

The same reaction in each source database:
- ModelSEED rxn39812: 2 O2 + 2 Reduced flavoprotein + 6-Deoxotyphasterol = 3 H2O + 2 Oxidized flavoprotein + Typhasterol
